NTQ1062
Type: synthetic organic

Targets:
AKT serine/threonine kinase 1 [AKT1] (inhibitor, inhibition; pIC50 9.4; human; PMID 35679512)
AKT serine/threonine kinase 2 [AKT2] (inhibitor, inhibition; pIC50 8.2; human; PMID 35679512)
AKT serine/threonine kinase 3 [AKT3] (inhibitor, inhibition; pIC50 10.0; human; PMID 35679512)